Reaction: (R)-pantetheine amidohydrolase
KEGG reaction R02973

[Equation]
Pantetheine + H2O <=> Pantothenate + Cysteamine

[Compounds]
* H2O (C00001, H2O)
* Pantetheine (C00831, C11H22N2O4S)
* Pantothenate (C00864, C9H17NO5)
* Cysteamine (C01678, C2H7NS)

[Substrate-product pairs]
* Pantetheine / Pantothenate (RC00090)
* Pantetheine / Cysteamine (RC00096)

[Pathways]
* Pantothenate and CoA biosynthesis (map00770)
* Metabolic pathways (map01100)

[Enzymes]
* pantetheine hydrolase (EC 3.5.1.92)

[Orthologs]
* pantetheine hydrolase (VNN, K08069): human VNN2, VNN1

[Cross-references]
* RHEA: 13448
